EC 7.2.2.20: ABC-type Zn(2+) transporter

Reaction catalysed:
- Zn(2+)(out) + ATP(in) + H2O(in) = Zn(2+)(in) + ADP(in) + phosphate(in) + H(+)(in)
Other names: Zn(2+) ABC transporter; Zn(2+)-transporting ATPase
Comments:
- ABC-type (ATP-binding cassette-type) transporter, characterized by the presence of two similar ATP-binding domains/proteins and two integral membrane domains/proteins.
- A bacterial enzyme that interacts with an extracytoplasmic substrate binding protein and mediates the high-affinity import of Zn(2+).
Class: Translocases (EC 7.-.-.-) > Catalysing the translocation of inorganic cations (EC 7.2.-.-) > Linked to the hydrolysis of a nucleoside triphosphate (EC 7.2.2.-)
Rhea reactions: Zn(2+)(out) + ATP(in) + H2O(in) = Zn(2+)(in) + ADP(in) + phosphate(in) + H(+)(in) (RHEA:29795)

Swiss-Prot proteins (94 in 91 organisms):
- Acinetobacter baylyi (strain ATCC 33305 / BD413 / ADP1): znuC (Q6FFL0)
- Aeromonas hydrophila subsp. hydrophila (strain ATCC 7966 / DSM 30187 / BCRC 13018 / CCUG 14551 / JCM 1027 / KCTC 2358 / NCIMB 9240 / NCTC 8049): znuC (A0KPH6)
- Agrobacterium fabrum (strain C58 / ATCC 33970) (Agrobacterium tumefaciens (strain C58)): znuC (Q8UF79)
- Alcanivorax borkumensis (strain ATCC 700651 / DSM 11573 / NCIMB 13689 / SK2): znuC (Q0VTB6)
- Aliivibrio fischeri (strain ATCC 700601 / ES114) (Vibrio fischeri): znuC1 (Q5E6M2), znuC2 (Q5E284)
- Alkalilimnicola ehrlichii (strain ATCC BAA-1101 / DSM 17681 / MLHE-1): znuC (Q0A9E2)
- Anaplasma marginale (strain St. Maries): znuC (Q5PB72)
- Anaplasma phagocytophilum (strain HZ): znuC (Q2GJA5)
- Bacillus subtilis (strain 168): znuC (O34946), zosA (O31688)
- Brucella abortus (strain 2308): znuC (Q2YJH4)
- Brucella abortus biovar 1 (strain 9-941): znuC (Q576K0)
- Brucella melitensis biotype 1 (strain ATCC 23456 / CCUG 17765 / NCTC 10094 / 16M): znuC (Q8YDJ8)
- Brucella suis biovar 1 (strain 1330): znuC (Q8FUU5)
- Buchnera aphidicola subsp. Acyrthosiphon pisum (strain APS) (Acyrthosiphon pisum symbiotic bacterium): znuC (P57403)
- Buchnera aphidicola subsp. Baizongia pistaciae (strain Bp): znuC (Q89AJ0)
- Buchnera aphidicola subsp. Schizaphis graminum (strain Sg): znuC (Q8K9M6)
- Cereibacter sphaeroides (strain ATCC 17023 / DSM 158 / JCM 6121 / CCUG 31486 / LMG 2827 / NBRC 12203 / NCIMB 8253 / ATH 2.4.1.) (Rhodobacter sphaeroides): znuC (Q3IWB5)
- Chelativorans sp. (strain BNC1): znuC (Q11B53)
- Chromohalobacter israelensis (strain ATCC BAA-138 / DSM 3043 / CIP 106854 / NCIMB 13768 / 1H11) (Chromohalobacter salexigens): znuC (Q1R155)
- Ehrlichia canis (strain Jake): znuC (Q3YSK9)
- Ehrlichia chaffeensis (strain ATCC CRL-10679 / Arkansas): znuC (Q2GFZ6)
- Ehrlichia ruminantium (strain Gardel): znuC (Q5FHB0)
- Ehrlichia ruminantium (strain Welgevonden): znuC (Q5HBR8)
- Escherichia coli (strain K12): znuC (P0A9X1)
- Escherichia coli (strain UTI89 / UPEC): znuC (Q1RAS6)
- Escherichia coli O157:H7: znuC (P0A9X3)
- Escherichia coli O1:K1 / APEC: znuC (A1AC19)
- Escherichia coli O6:H1 (strain CFT073 / ATCC 700928 / UPEC): znuC (P0A9X2)
- Escherichia coli O6:K15:H31 (strain 536 / UPEC): znuC (Q0TGX4)
- Haemophilus ducreyi (strain 35000HP / ATCC 700724): znuC (Q7VLS9)
- Haemophilus influenzae (strain 86-028NP): znuC (Q4QND5)
- Haemophilus influenzae (strain ATCC 51907 / DSM 11121 / KW20 / Rd): znuC (P44692)
- Hahella chejuensis (strain KCTC 2396): znuC1 (Q2SPI3), znuC2 (Q2SI12)
- Halorhodospira halophila (strain DSM 244 / SL1) (Ectothiorhodospira halophila (strain DSM 244 / SL1)): znuC (A1WXT0)
- Histophilus somni (strain 129Pt) (Haemophilus somnus): znuC (Q0I4A9)
- Hydrogenovibrio crunogenus (strain DSM 25203 / XCL-2) (Thiomicrospira crunogena): znuC (Q31I51)
- Jannaschia sp. (strain CCS1): znuC (Q28VN1)
- Magnetococcus marinus (strain ATCC BAA-1437 / JCM 17883 / MC-1): znuC (A0LCH8)
- Mannheimia succiniciproducens (strain KCTC 0769BP / MBEL55E): znuC (Q65UG3)
- Marinobacter nauticus (strain ATCC 700491 / DSM 11845 / VT8) (Marinobacter aquaeolei): znuC (A1U776)
- Paracoccus denitrificans (strain Pd 1222): znuC (A1B9K8)
- Paramagnetospirillum magneticum (strain ATCC 700264 / AMB-1) (Magnetospirillum magneticum): znuC (Q2W4W1)
- Pasteurella multocida (strain Pm70): znuC (Q9CP24)
- Pectobacterium atrosepticum (strain SCRI 1043 / ATCC BAA-672) (Erwinia carotovora subsp. atroseptica): znuC (Q6D4A8)
- Photobacterium profundum (strain SS9): znuC (Q6LTB1)
- Photorhabdus laumondii subsp. laumondii (strain DSM 15139 / CIP 105565 / TT01) (Photorhabdus luminescens subsp. laumondii): znuC (Q7N545)
- Pseudomonas aeruginosa (strain ATCC 15692 / DSM 22644 / CIP 104116 / JCM 14847 / LMG 12228 / 1C / PRS 101 / PAO1): znuC (Q9HT73)
- Pseudomonas aeruginosa (strain UCBPP-PA14): znuC (Q02DK9)
- Pseudomonas entomophila (strain DSM 28517 / CCUG 61470 / CECT 7985 / L48): znuC (Q1IGY7)
- Pseudomonas fluorescens (strain ATCC BAA-477 / NRRL B-23932 / Pf-5): znuC (Q4KKK4)
- Pseudomonas fluorescens (strain Pf0-1): znuC (Q3KKA1)
- Pseudomonas putida (strain ATCC 47054 / DSM 6125 / CFBP 8728 / NCIMB 11950 / KT2440): znuC (Q88RL1)
- Pseudomonas savastanoi pv. phaseolicola (strain 1448A / Race 6) (Pseudomonas syringae pv. phaseolicola (strain 1448A / Race 6)): znuC (Q48PV0)
- Pseudomonas syringae pv. syringae (strain B728a): znuC (Q4ZZS2)
- Pseudomonas syringae pv. tomato (strain ATCC BAA-871 / DC3000): znuC (Q87UN0)
- Psychrobacter arcticus (strain DSM 17307 / VKM B-2377 / 273-4): znuC (Q4FQ27)
- Psychrobacter cryohalolentis (strain ATCC BAA-1226 / DSM 17306 / VKM B-2378 / K5): znuC (Q1Q889)
- Rhizobium etli (strain ATCC 51251 / DSM 11541 / JCM 21823 / NBRC 15573 / CFN 42): znuC (Q2K6Q4)
- Rhizobium johnstonii (strain DSM 114642 / LMG 32736 / 3841) (Rhizobium leguminosarum bv. viciae): znuC (Q1MEG2)
- Rhizobium meliloti (strain 1021) (Ensifer meliloti) (Sinorhizobium meliloti): znuC (Q92P76)
- Rickettsia bellii (strain RML369-C): znuC (Q1RGL1)
- Rickettsia conorii (strain ATCC VR-613 / Malish 7): znuC (Q92G36)
- Rickettsia felis (strain ATCC VR-1525 / URRWXCal2) (Rickettsia azadi): znuC (Q4UJW5)
- Rickettsia prowazekii (strain Madrid E): znuC (Q9ZCC4)
- Rickettsia typhi (strain ATCC VR-144 / Wilmington): znuC (Q68Y13)
- Roseobacter denitrificans (strain ATCC 33942 / OCh 114) (Erythrobacter sp. (strain OCh 114)) (Roseobacter denitrificans): znuC (Q160Y9)
- Ruegeria pomeroyi (strain ATCC 700808 / DSM 15171 / DSS-3) (Silicibacter pomeroyi): znuC (Q5LUR8)
- Ruegeria sp. (strain TM1040) (Silicibacter sp.): znuC (Q1GL85)
- Saccharophagus degradans (strain 2-40 / ATCC 43961 / DSM 17024): znuC (Q21PQ7)
- Salmonella choleraesuis (strain SC-B67): znuC (Q57NA5)
- Salmonella paratyphi A (strain ATCC 9150 / SARB42): znuC (Q5PIA5)
- Salmonella typhi: znuC (Q8Z5W6)
- Salmonella typhimurium (strain LT2 / SGSC1412 / ATCC 700720): znuC (Q8ZNV7)
- Shigella boydii serotype 4 (strain Sb227): znuC (Q322E8)
- Shigella dysenteriae serotype 1 (strain Sd197): znuC (Q32HA3)
- Shigella flexneri: znuC (Q83KR7)
- Shigella flexneri serotype 5b (strain 8401): znuC (Q0T3U8)
- Shigella sonnei (strain Ss046): znuC (Q3Z2L6)
- Sodalis glossinidius (strain morsitans): znuC (Q2NTI7)
- Vibrio cholerae serotype O1 (strain ATCC 39315 / El Tor Inaba N16961): znuC (Q9KQB8)
- Vibrio parahaemolyticus serotype O3:K6 (strain RIMD 2210633): znuC (Q87RE5)
- Vibrio vulnificus (strain CMCP6): znuC (Q8DFQ4)
- Vibrio vulnificus (strain YJ016): znuC (Q7MMN0)
- Wigglesworthia glossinidia brevipalpis: znuC (Q8D385)
- Wolbachia pipientis wMel: znuC (Q73GK9)
- Wolbachia sp. subsp. Brugia malayi (strain TRS): znuC (Q5GRS1)
- Yersinia enterocolitica serotype O:8 / biotype 1B (strain NCTC 13174 / 8081): znuC (A1JRI2)
- Yersinia pestis: znuC (Q7CIC2)
- Yersinia pestis bv. Antiqua (strain Antiqua): znuC (Q1C812)
- Yersinia pestis bv. Antiqua (strain Nepal516): znuC (Q1CJG3)
- Yersinia pseudotuberculosis serotype I (strain IP32953): znuC (Q66AT7)
